UDP-N-acetyl-D-galactosamine + Paragloboside <=> UDP + PX2
KEGG reaction R11378

[Equation]
UDP-N-acetyl-D-galactosamine + Paragloboside <=> UDP + PX2

[Pathways]
Glycosphingolipid biosynthesis - lacto and neolacto series (map00601)
Metabolic pathways (map01100)

[Enzymes]
globotriaosylceramide 3-beta-N-acetylgalactosaminyltransferase (EC 2.4.1.79)

[Orthologs]
galactosylgalactosylglucosylceramide beta-D-acetylgalactosaminyltransferase (B3GALNT1, B3GALT3, K00719): human B3GALNT1
